Uric Acid and Antioxidant Effects of Wine.
Uric Acid and Antioxidant Effects of Wine. Mladen Boban, et al. Croat Med J. 2010 Feb;51(1):16-22. PMC2829179, F1

Proposed biochemical mechanism of increased uric acid production induced by glycerol and ethanol (modified and updated after Lundquist et al (). AMP – adenosine monophosphate; ADP – adenosine diphosphate; ATP – adenosine triphosphate; NAD – nicotinamide adenine dinucleotide; NADH – nicotinamide adenine dinucleotide (reduced form); AC. CoA – acetyl-coenzyme A; α-GLY-P – α-glycerophosphate; DHAP – dihydroxyacetone phosphate, OX. PH – oxidative phosphorylation. Ethanol is first oxidized to acetaldehyde, which is further oxidized to acetate. During these two oxidation steps, a parallel reduction of two molecules of NAD to NADH occurs. This generation of reducing equivalents in the liver is associated with ATP synthesis. Acetate is metabolized to acetyl-CoA via acetyl-AMP. During conversion of acetate to acetyl-AMP to acetyl-CoA, ATP is dephosphorylated to AMP; thus 2 mol of high-energy phosphate are consumed for each mol of ethanol metabolized. Although most of the AMP formed is resynthesized to ATP, a small amount of AMP may enter the pathway of adenine nucleotide degradation leading to uric acid production. ATP formed during ethanol oxidation to acetate is inhibitory to the adenine nucleotide degradation. The first step in glycerol metabolism is phosphorylation to α-glycerophosphate associated with dephosphorylation of ATP to ADP. The produced α-glycerophosphate is then oxidized to dihydroxyacetone phosphate (DHAP), which can be directed to production of glycogen (glucose) or pyruvate (lactate). In the presence of sufficient amounts of NADH, largely produced during ethanol metabolism, dihydroxyacetone phosphate can be reduced back to α-glycerophosphate. The net result of redirecting NADH to the production of α-glycerophosphate instead of ATP would be increased adenine nucleotide degradation and production of uric acid.
